RNase adapter protein RapZ (rapZ, b3205, UniProt P0A894)

Organism: Escherichia coli K-12 MG1655
General function: RNA processing
Specific function: Modulates the synthesis of GlmS, by affecting the processing and stability of the regulatory small RNA GlmZ. When glucosamine-6-phosphate (GlcN6P) concentrations are high in the cell, RapZ binds GlmZ and targets it to cleavage by RNase E. Consequently, GlmZ is inactivated and unable to activate GlmS synthesis. Under low GlcN6P concentrations, RapZ is sequestered and inactivated by an other regulatory small RNA, GlmY, preventing GlmZ degradation and leading to synthesis of GlmS (PubMed:17824929, PubMed:23475961). Displays ATPase and GTPase activities in vitro. Can also hydrolyze pNPP (PubMed:19074378).

Gene Ontology:
Function: ATP binding; GTP binding; identical protein binding; positive regulation of biological process; RNA binding; RNA processing